MNXR190527: N acetylglucosamine 6 phosphate synthase

Reaction: alpha-D-glucosamine 6-phosphate (MNXM1104065) + acetyl-CoA (MNXM1104266) = N-acetyl-beta-D-glucosamine 6-phosphate (MNXM1364174) + H(+) (MNXM1) + CoA (MNXM727276)
Mass and charge balanced.
Compounds:
- alpha-D-glucosamine 6-phosphate (MNXM1104065; chebi:75989), C6H13NO8P, charge -1, SMILES [NH3+][C@@H]1[C@@H](O)[C@H](O)[C@@H](COP(=O)([O-])[O-])O[C@@H]1O
- acetyl-CoA (MNXM1104266; chebi:57288), C23H34N7O17P3S, charge -4, SMILES CC(=O)SCCNC(=O)CCNC(=O)[C@H](O)C(C)(C)COP(=O)([O-])OP(=O)([O-])OC[C@H]1O[C@@H](N2C=NC3=C2N=CN=C3N)[C@H](O)[C@@H]1OP(=O)([O-])[O-]
- N-acetyl-beta-D-glucosamine 6-phosphate (MNXM1364174; chebi:58826), C8H14NO9P, charge -2, SMILES CC(=O)N[C@@H]1[C@@H](O)[C@H](O)[C@@H](COP(=O)([O-])[O-])O[C@H]1O
- H(+) (MNXM1; mnx:PROTON), H, charge 1, SMILES [H+]
- CoA (MNXM727276; chebi:57287), C21H32N7O16P3S, charge -4, SMILES CC(C)(COP(=O)([O-])OP(=O)([O-])OC[C@H]1O[C@@H](N2C=NC3=C2N=CN=C3N)[C@H](O)[C@@H]1OP(=O)([O-])[O-])[C@@H](O)C(=O)NCCC(=O)NCCS
EC numbers: 2.3.1.4 (glucosamine-phosphate N-acetyltransferase)

The same reaction in each source database:
- BiGG ACGAM6PS (N acetylglucosamine 6 phosphate synthase): N-Acetyl-D-glucosamine 6-phosphate + Coenzyme A + H+ = Acetyl-CoA + D-Glucosamine 6-phosphate
- KEGG R02058 (acetyl-CoA:D-glucosamine-6-phosphate N-acetyltransferase): Acetyl-CoA + D-Glucosamine 6-phosphate <=> CoA + N-Acetyl-D-glucosamine 6-phosphate
- MetaCyc GLUCOSAMINEPNACETYLTRANS-RXN: D-glucosamine 6-phosphate + acetyl-CoA => N-acetyl-D-glucosamine 6-phosphate + H+ + coenzyme A
- Rhea 10292: D-glucosamine 6-phosphate + acetyl-CoA = N-acetyl-D-glucosamine 6-phosphate + CoA + H(+)
- SABIO-RK 2075: Acetyl-CoA + D-Glucosamine 6-phosphate = Coenzyme A + N-Acetyl-D-glucosamine 6-phosphate
- ModelSEED rxn01483 (acetyl-CoA:D-glucosamine-6-phosphate N-acetyltransferase; Acetyl-CoA:D-glucosamine-6-phosphate N-acetyltransferase; D-glucosamine-6-P N-acetyltransferase; Glucosamine 6-phosphate N-acetyltransferase; Glucosamine-phosphate N-acetyltransferase; N-acetylglucosamine-6-phosphate synthase; R02058; aminodeoxyglucosephosphate acetyltransferase; glucosamine 6-phosphate N-acetyltransferase; glucosamine 6-phosphate acetylase; glucosamine-6-phosphate N-acetyltransferase; glucosamine-6-phosphate acetylase; glucosamine-phosphate N-acetyltransferase; phosphoglucosamine N-acetylase; phosphoglucosamine acetylase; phosphoglucosamine transacetylase): Acetyl-CoA + D-Glucosamine phosphate = CoA + H+ + N-Acetyl-D-glucosamine 6-phosphate
- ModelSEED rxn19804 (glucosamine-phosphate N-acetyltransferase; Acetyl-CoA:D-glucosamine-6-phosphate N-acetyltransferase; D-glucosamine-6-P N-acetyltransferase; GLUCOSAMINEPNACETYLTRANS-RXN.g; Glucosamine 6-phosphate N-acetyltransferase; Glucosamine-phosphate N-acetyltransferase; N-acetylglucosamine-6-phosphate synthase; acetyl-CoA:D-glucosamine-6-phosphate N-acetyltransferase; aminodeoxyglucosephosphate acetyltransferase; glucosamine 6-phosphate N-acetyltransferase; glucosamine 6-phosphate acetylase; glucosamine-6-phosphate N-acetyltransferase; glucosamine-6-phosphate acetylase; phosphoglucosamine N-acetylase; phosphoglucosamine acetylase; phosphoglucosamine transacetylase): Acetyl-CoA + D-Glucosamine phosphate = CoA + H+ + N-Acetyl-D-glucosamine 6-phosphate
- ModelSEED rxn19806 (glucosamine-phosphate N-acetyltransferase; Acetyl-CoA:D-glucosamine-6-phosphate N-acetyltransferase; D-glucosamine-6-P N-acetyltransferase; GLUCOSAMINEPNACETYLTRANS-RXN.l; Glucosamine 6-phosphate N-acetyltransferase; Glucosamine-phosphate N-acetyltransferase; N-acetylglucosamine-6-phosphate synthase; acetyl-CoA:D-glucosamine-6-phosphate N-acetyltransferase; aminodeoxyglucosephosphate acetyltransferase; glucosamine 6-phosphate N-acetyltransferase; glucosamine 6-phosphate acetylase; glucosamine-6-phosphate N-acetyltransferase; glucosamine-6-phosphate acetylase; phosphoglucosamine N-acetylase; phosphoglucosamine acetylase; phosphoglucosamine transacetylase): Acetyl-CoA + D-Glucosamine phosphate = CoA + H+ + N-Acetyl-D-glucosamine 6-phosphate
- ModelSEED rxn19808 (glucosamine-phosphate N-acetyltransferase; Acetyl-CoA:D-glucosamine-6-phosphate N-acetyltransferase; D-glucosamine-6-P N-acetyltransferase; GLUCOSAMINEPNACETYLTRANS-RXN.r; Glucosamine 6-phosphate N-acetyltransferase; Glucosamine-phosphate N-acetyltransferase; N-acetylglucosamine-6-phosphate synthase; acetyl-CoA:D-glucosamine-6-phosphate N-acetyltransferase; aminodeoxyglucosephosphate acetyltransferase; glucosamine 6-phosphate N-acetyltransferase; glucosamine 6-phosphate acetylase; glucosamine-6-phosphate N-acetyltransferase; glucosamine-6-phosphate acetylase; phosphoglucosamine N-acetylase; phosphoglucosamine acetylase; phosphoglucosamine transacetylase): Acetyl-CoA + D-Glucosamine phosphate = CoA + H+ + N-Acetyl-D-glucosamine 6-phosphate
- ModelSEED rxn33165 (Glucosamine-phosphate N-acetyltransferase; Acetyl-CoA:D-glucosamine-6-phosphate N-acetyltransferase; D-glucosamine-6-P N-acetyltransferase; Glucosamine 6-phosphate N-acetyltransferase; N-acetylglucosamine-6-phosphate synthase; acetyl-CoA:D-glucosamine-6-phosphate N-acetyltransferase; aminodeoxyglucosephosphate acetyltransferase; glucosamine 6-phosphate N-acetyltransferase; glucosamine 6-phosphate acetylase; glucosamine-6-phosphate N-acetyltransferase; glucosamine-6-phosphate acetylase; glucosamine-phosphate N-acetyltransferase; phosphoglucosamine N-acetylase; phosphoglucosamine acetylase; phosphoglucosamine transacetylase; rxn323_m): Acetyl-CoA + D-Glucosamine phosphate = CoA + H+ + N-Acetyl-D-glucosamine 6-phosphate
- ModelSEED rxn33205 (Glucosamine-phosphate N-acetyltransferase; Acetyl-CoA:D-glucosamine-6-phosphate N-acetyltransferase; D-glucosamine-6-P N-acetyltransferase; Glucosamine 6-phosphate N-acetyltransferase; N-acetylglucosamine-6-phosphate synthase; acetyl-CoA:D-glucosamine-6-phosphate N-acetyltransferase; aminodeoxyglucosephosphate acetyltransferase; glucosamine 6-phosphate N-acetyltransferase; glucosamine 6-phosphate acetylase; glucosamine-6-phosphate N-acetyltransferase; glucosamine-6-phosphate acetylase; glucosamine-phosphate N-acetyltransferase; phosphoglucosamine N-acetylase; phosphoglucosamine acetylase; phosphoglucosamine transacetylase; rxn323_v): Acetyl-CoA + D-Glucosamine phosphate = CoA + H+ + N-Acetyl-D-glucosamine 6-phosphate
- VMH ACGAM6PSi: Acetyl-CoA + D-Glucosamine 6-phosphate => h + Coenzyme A + N-acetyl-D-glucosamine 6-phosphate(2-)
